MNXR171737: reaction in the MetaNetX namespace

Reaction: GDP (MNXM1103285) + an alpha-Neu5Ac-(2->3)-beta-D-Gal-(1->4)-[alpha-L-Fuc-(1->3)]-beta-D-GlcNAc6S derivative (MNXM743566) = GDP-beta-L-fucose (MNXM1364176) + an alpha-Neu5Ac-(2->3)-beta-D-Gal-(1->4)-beta-D-GlcNAc6S derivative (MNXM743567)
Not balanced or not checked.
Compounds:
- GDP (MNXM1103285; chebi:58189), C10H12N5O11P2, charge -3, SMILES NC1=NC2=C(N=CN2[C@@H]2O[C@H](COP(=O)([O-])OP(=O)([O-])[O-])[C@@H](O)[C@H]2O)C(=O)N1
- an alpha-Neu5Ac-(2->3)-beta-D-Gal-(1->4)-[alpha-L-Fuc-(1->3)]-beta-D-GlcNAc6S derivative (MNXM743566; chebi:145344), C31H49N2O26S*, charge -2, SMILES [*]O[C@@H]1O[C@H](COS(=O)(=O)[O-])[C@@H](O[C@@H]2O[C@H](CO)[C@H](O)[C@H](O[C@]3(C(=O)[O-])C[C@H](O)[C@@H](NC(C)=O)[C@H]([C@H](O)[C@H](O)CO)O3)[C@H]2O)[C@H](O[C@@H]2O[C@@H](C)[C@@H](O)[C@@H](O)[C@@H]2O)[C@H]1NC(C)=O
- GDP-beta-L-fucose (MNXM1364176; chebi:57273), C16H23N5O15P2, charge -2, SMILES C[C@@H]1O[C@H](OP(=O)([O-])OP(=O)([O-])OC[C@H]2O[C@@H](N3C=NC4=C3N=C(N)NC4=O)[C@H](O)[C@@H]2O)[C@@H](O)[C@H](O)[C@@H]1O
- an alpha-Neu5Ac-(2->3)-beta-D-Gal-(1->4)-beta-D-GlcNAc6S derivative (MNXM743567; chebi:145345), C25H39N2O22S*, charge -2, SMILES [*]O[C@@H]1O[C@H](COS(=O)(=O)[O-])[C@@H](O[C@@H]2O[C@H](CO)[C@H](O)[C@H](O[C@]3(C(=O)[O-])C[C@H](O)[C@@H](NC(C)=O)[C@H]([C@H](O)[C@H](O)CO)O3)[C@H]2O)[C@H](O)[C@H]1NC(C)=O

The same reaction in each source database:
- Rhea 62004: an alpha-Neu5Ac-(2->3)-beta-D-Gal-(1->4)-beta-D-GlcNAc6S derivative + GDP-beta-L-fucose = an alpha-Neu5Ac-(2->3)-beta-D-Gal-(1->4)-[alpha-L-Fuc-(1->3)]-beta-D-GlcNAc6S derivative + GDP + H(+)
